MNXR108101: 1D-myo-inositol-1,2-cyclic-phosphate 2-inositolphosphohydrolase

Reaction: 1D-myo-inositol 1-phosphate (MNXM1364687) + H(+) (MNXM1) = 1D-myo-inositol 1,2-cyclic phosphate (MNXM2910) + H2O (WATER)
Mass and charge balanced.
Compounds:
- 1D-myo-inositol 1-phosphate (MNXM1364687; chebi:58433), C6H11O9P, charge -2, SMILES O=P([O-])([O-])O[C@@H]1[C@H](O)[C@H](O)[C@@H](O)[C@H](O)[C@H]1O
- H(+) (MNXM1; mnx:PROTON), H, charge 1, SMILES [H+]
- 1D-myo-inositol 1,2-cyclic phosphate (MNXM2910; chebi:58484), C6H10O8P, charge -1, SMILES O=P1([O-])O[C@@H]2[C@H](O)[C@@H](O)[C@H](O)[C@@H](O)[C@@H]2O1
- H2O (WATER; mnx:WATER), H2O, charge 0, SMILES [H]O[H]
EC numbers: 3.1.4.43 (glycerophosphoinositol inositolphosphodiesterase); 4.6.1.13 (phosphatidylinositol diacylglycerol-lyase)

The same reaction in each source database:
- KEGG R03333 (1D-myo-inositol-1,2-cyclic-phosphate 2-inositolphosphohydrolase): D-myo-Inositol 1,2-cyclic phosphate + H2O <=> Inositol 1-phosphate
- MetaCyc 3.1.4.36-RXN: D-myo-inositol 1,2-cyclic phosphate + H2O => 1D-myo-inositol 1-monophosphate + H+
- SABIO-RK 3143: H2O + D-myo-Inositol 1,2-cyclic phosphate = 1D-myo-Inositol 1-phosphate
- ModelSEED rxn02390 (1D-myo-Inositol-1,2-cyclic-phosphate 2-inositolphosphohydrolase; 1,2-cyclic-inositol-phosphate phosphodiesterase; R03333): H2O + D-myo-Inositol 1,2-cyclic phosphate = H+ + Inositol 1-phosphate
